SBML model, repository nanni25/Parameter-Estimation-in-Dynamical-Systems: Lactose synthesis

Organism: Homo sapiens
Publication: PMID 806951
Annotated as: Reactome R-HSA-5653890, GO:0005989

Synthesis of the disaccharide lactose takes place within the Golgi apparatus of epithelial cells of the lactating mammary gland. The synthesis itself is a single chemical reaction of free glucose and UDP-galactose to form lactose and UDP. For this reaction to occur, glucose is transported from the cytosol into the Golgi lumen, and B4GALT1 interacts with LALBA (alpha-lactalbumin) to modulate its substrate specificity (Brew and Hill 1975).

Compartments: Golgi lumen GO:0005796; Golgi membrane GO:0000139; cytosol GO:0005829

Species
- Lac [Golgi lumen]: symbol species_5653871; Reactome R-ALL-5653871. Derived from a Reactome SimpleEntity. This is a small compound
- UDP [Golgi lumen]: symbol species_205687; Reactome R-ALL-205687. Derived from a Reactome SimpleEntity. This is a small compound
- B4GALT1 [Golgi membrane]: symbol species_528072; UniProt P15291 B4GALT1; Reactome R-HSA-528072; Reactome R-MMU-528072; Reactome R-CFA-528072; Reactome R-BTA-528072; Reactome R-SSC-528072; Reactome R-DRE-528072; Reactome R-XTR-528072. Derived from a Reactome EntityWithAccessionedSequence. This is a protein
- Glc [Golgi lumen]: symbol species_964746; Reactome R-ALL-964746. Derived from a Reactome SimpleEntity. This is a small compound
- UDP-Gal [Golgi lumen]: symbol species_735682; Reactome R-ALL-735682. Derived from a Reactome SimpleEntity. This is a small compound
- Glc [cytosol]: symbol species_70113; Reactome R-ALL-70113. Derived from a Reactome SimpleEntity. This is a small compound
- B4GALT1:LALBA [Golgi membrane]: symbol species_5653885; Reactome R-HSA-5653885; UniProt P00709 LALBA; UniProt P15291 B4GALT1; Reactome R-MMU-5653885; Reactome R-CFA-5653885; Reactome R-BTA-5653885; Reactome R-SSC-5653885; Reactome R-DRE-5653885. Derived from a Reactome Complex. Here is Reactomes nested structure for this complex: (P00709, P15291). Reactome uses a nested structure for complexes, which cannot be fully represented in SBML Level 3 Version 1 core
- H+ [Golgi lumen]: symbol species_425969; Reactome R-ALL-425969. Derived from a Reactome SimpleEntity. This is a small compound
- SLC2A1 tetramer [Golgi membrane]: symbol species_5653881; Reactome R-HSA-5653881; UniProt P11166 SLC2A1; Reactome R-MMU-5653881; Reactome R-RNO-5653881; Reactome R-CFA-5653881; Reactome R-BTA-5653881; Reactome R-SSC-5653881; Reactome R-DRE-5653881. Derived from a Reactome Complex. Here is Reactomes nested structure for this complex: (4xP11166). Reactome uses a nested structure for complexes, which cannot be fully represented in SBML Level 3 Version 1 core
- LALBA [Golgi lumen]: symbol species_5653896; UniProt P00709 LALBA; Reactome R-HSA-5653896; Reactome R-MMU-5653896; Reactome R-CFA-5653896; Reactome R-BTA-5653896; Reactome R-SSC-5653896; Reactome R-DRE-5653896; Reactome R-XTR-5653896. Derived from a Reactome EntityWithAccessionedSequence. This is a protein
- Mn2+ [Golgi lumen]: symbol species_5653875; Reactome R-ALL-5653875. Derived from a Reactome SimpleEntity. This is a small compound

Reactions
1. B4GALT1:LALBA transfers Gal from UDP-Gal to Glc to form Lac: Glc [Golgi lumen] + UDP-Gal [Golgi lumen] => UDP [Golgi lumen] + Lac [Golgi lumen] + H+ [Golgi lumen]
   catalyst: B4GALT1:LALBA [Golgi membrane]
   rate = lambda_5653878 * species_5653885^10 / (0.5^10 + species_5653885^10) * species_964746 * species_735682
   Reactome R-HSA-5653878, GO:0004461, EC 2.4.1.22, PMID 11947697, PMID 806951, PMID 11419947
   In the Golgi membrane, the B4GALT1 subunit of the B4GALT1:LALBA (beta-1,4-galactosyltransferase 1 : alpha-lactalbumin) complex catalyzes the transfer of galactose from UDP-galactose to free glucose to form galactose and UDP (Andrews 1970; Ramakrishnan and Qasba 2001). The representation here of a stable protein complex catalyzing the transformation of small molecule substrates provides a simplified view of the true reaction mechanism (Brew and Hill 1975), but is sufficient to identify the key participating molecules and their roles.
2. SLC2A1 tetramer transports Glc from cytosol to Golgi lumen: Glc [cytosol] => Glc [Golgi lumen]
   catalyst: SLC2A1 tetramer [Golgi membrane]
   rate = lambda_5653873 * species_5653881^10 / (0.5^10 + species_5653881^10) * species_70113
   Reactome R-HSA-5653873, GO:0055056, PMID 10759149
   SLC2A1 (aka GLUT1) tetramer in the Golgi membrane mediates the facilitated diffusion of glucose from the cytosol into the Golgi lumen. SLC2A1, normally confined to the plasma membrane, is also abundant in the Golgi membranes of epithelial cells of the lactating mammary gland, as demonstrated experimentally in mice (Nemeth et al. 2000). It is not known how this physiological state-specific relocalization is regulated.
3. B4GALT1 binds LALBA: B4GALT1 [Golgi membrane] + LALBA [Golgi lumen] => B4GALT1:LALBA [Golgi membrane]
   catalyst: LALBA [Golgi lumen]
   stimulators: UDP-Gal [Golgi lumen], Mn2+ [Golgi lumen]
   rate = lambda_5653886 * species_5653875^10 / (0.5^10 + species_5653875^10) * species_735682^10 / (0.5^10 + species_735682^10) * species_528072 * species_5653896
   Reactome R-HSA-5653886, GO:0140767, PMID 11947697, PMID 806951, PMID 11419947
   B4GALT1 (beta-1,4-galactosyltransferase 1) in the Golgi membrane associates with LALBA (alpha-lactalbumin) to form a heterodimer. This binding reaction is positively regulated by Mn2+ ions and UDP-galactose. This heterodimer has been observed both in solution in vitro and in crystalline form (Andrews 1970; Ramakrishnan and Qasba 2001). The galactosyltransferase enzyme is found in the Golgi membrane of many cell types. LALBA is expressed specifically in the lactating mammary gland. Binding LALBA modulates the specificity of the galactosyltransferase enzyme. Alone, B4GALT1 transfers galactose moieties to glycolipids and N-linked oligosaccharides of glycoproteins. Complexed with LALBA, it transfers galactose to free glucose to form lactose (Brew and Hill 1975).
4. Source for Glc [cytosol]: (nothing) => Glc [cytosol]
   rate = K_in_70113
5. Source for UDP-Gal [Golgi lumen]: (nothing) => UDP-Gal [Golgi lumen]
   rate = K_in_735682
6. Source for B4GALT1 [Golgi membrane]: (nothing) => B4GALT1 [Golgi membrane]
   rate = K_in_528072
7. Source for LALBA [Golgi lumen]: (nothing) => LALBA [Golgi lumen]
   rate = K_in_5653896
8. Source for SLC2A1 tetramer [Golgi membrane]: (nothing) => SLC2A1 tetramer [Golgi membrane]
   rate = K_in_5653881
9. Source for Mn2+ [Golgi lumen]: (nothing) => Mn2+ [Golgi lumen]
   rate = K_in_5653875
10. Sink for Lac [Golgi lumen]: Lac [Golgi lumen] => (nothing)
   rate = K_out_5653871
11. Sink for UDP [Golgi lumen]: UDP [Golgi lumen] => (nothing)
   rate = K_out_205687
12. Sink for H+ [Golgi lumen]: H+ [Golgi lumen] => (nothing)
   rate = K_out_425969

Rules and equations
- d(y_5653871)/dt = (species_5653871 - y_5653871) / (time + 1e-06)
- d(y2_5653871)/dt = (species_5653871^2 - y2_5653871) / (time + 1e-06)
- d(y_205687)/dt = (species_205687 - y_205687) / (time + 1e-06)
- d(y2_205687)/dt = (species_205687^2 - y2_205687) / (time + 1e-06)
- d(y_425969)/dt = (species_425969 - y_425969) / (time + 1e-06)
- d(y2_425969)/dt = (species_425969^2 - y2_425969) / (time + 1e-06)
- d(y_964746)/dt = (species_964746 - y_964746) / (time + 1e-06)
- d(y2_964746)/dt = (species_964746^2 - y2_964746) / (time + 1e-06)
- d(y_735682)/dt = (species_735682 - y_735682) / (time + 1e-06)
- d(y2_735682)/dt = (species_735682^2 - y2_735682) / (time + 1e-06)
- d(y_70113)/dt = (species_70113 - y_70113) / (time + 1e-06)
- d(y2_70113)/dt = (species_70113^2 - y2_70113) / (time + 1e-06)
- d(y_528072)/dt = (species_528072 - y_528072) / (time + 1e-06)
- d(y2_528072)/dt = (species_528072^2 - y2_528072) / (time + 1e-06)
- d(y_5653896)/dt = (species_5653896 - y_5653896) / (time + 1e-06)
- d(y2_5653896)/dt = (species_5653896^2 - y2_5653896) / (time + 1e-06)
- d(y_5653885)/dt = (species_5653885 - y_5653885) / (time + 1e-06)
- d(y2_5653885)/dt = (species_5653885^2 - y2_5653885) / (time + 1e-06)
- d(y_5653881)/dt = (species_5653881 - y_5653881) / (time + 1e-06)
- d(y2_5653881)/dt = (species_5653881^2 - y2_5653881) / (time + 1e-06)
- d(y_5653875)/dt = (species_5653875 - y_5653875) / (time + 1e-06)
- d(y2_5653875)/dt = (species_5653875^2 - y2_5653875) / (time + 1e-06)

Parameters
lambda_5653873 (Rate constant for Glc transport) = 10; lambda_5653886 (Rate constant for Complex formation) = 10; lambda_5653878 (Rate constant for Lac synthesis) = 10; K_in_70113 = 10; K_in_735682 = 10; K_in_528072 = 10; K_in_5653896 = 10; K_in_5653881 = 10; K_in_5653875 = 10; K_out_5653871 (Flux out for Lac) = 1; K_out_205687 (Flux out for UDP) = 1; K_out_425969 (Flux out for H+) = 1
y_5653871 (Mean of Lac) = 0; y2_5653871 (Second Moment of Lac) = 0; y_205687 (Mean of UDP) = 0; y2_205687 (Second Moment of UDP) = 0; y_425969 (Mean of H+) = 0; y2_425969 (Second Moment of H+) = 0; y_964746 (Mean of Glc [Golgi lumen]) = 0; y2_964746 (Second Moment of Glc [Golgi lumen]) = 0; y_735682 (Mean of UDP-Gal) = 0; y2_735682 (Second Moment of UDP-Gal) = 0; y_70113 (Mean of Glc [cytosol]) = 0; y2_70113 (Second Moment of Glc [cytosol]) = 0
y_528072 (Mean of B4GALT1) = 0; y2_528072 (Second Moment of B4GALT1) = 0; y_5653896 (Mean of LALBA) = 0; y2_5653896 (Second Moment of LALBA) = 0; y_5653885 (Mean of B4GALT1:LALBA) = 0; y2_5653885 (Second Moment of B4GALT1:LALBA) = 0; y_5653881 (Mean of SLC2A1 tetramer) = 0; y2_5653881 (Second Moment of SLC2A1 tetramer) = 0; y_5653875 (Mean of Mn2+) = 0; y2_5653875 (Second Moment of Mn2+) = 0